TCA cycle (ubiquinol-8) (PW001008)

Organism: Escherichia coli K-12 MG1655
Source: ECMDB

Proteins
2-oxoglutarate dehydrogenase E1 component (sucA, b0726, P0AFG3); Aconitate hydratase 1 (acnA, b1276, P25516); Aconitate hydratase 2 (acnB, b0118, P36683); Citrate synthase (gltA, b0720, P0ABH7); Dihydrolipoyl dehydrogenase (lpdA, b0116, P0A9P0); Dihydrolipoyllysine-residue succinyltransferase component of 2-oxoglutarate dehydrogenase complex (sucB, b0727, P0AFG6); Fumarate hydratase class I, aerobic (fumA, b1612, P0AC33); Fumarate hydratase class I, anaerobic (fumB, b4122, P14407); Fumarate hydratase class II (fumC, b1611, P05042); Isocitrate dehydrogenase [NADP] (icd, b1136, P08200); Malate dehydrogenase (mdh, b3236, P61889); Malate:quinone oxidoreductase (mqo, b2210, P33940); Succinate dehydrogenase cytochrome b556 subunit (sdhC, b0721, P69054); Succinate dehydrogenase flavoprotein subunit (sdhA, b0723, P0AC41); Succinate dehydrogenase hydrophobic membrane anchor subunit (sdhD, b0722, P0AC44); Succinate dehydrogenase iron-sulfur subunit (sdhB, b0724, P07014); Succinyl-CoA ligase [ADP-forming] subunit alpha (sucD, b0729, P0AGE9); Succinyl-CoA ligase [ADP-forming] subunit beta (sucC, b0728, P0A836)

Metabolites
ADP; Acetyl-CoA; Adenosine triphosphate; Carbon dioxide; Citric acid; Coenzyme A; D-threo-Isocitric acid; FAD; Fumaric acid; Hydrogen ion; Hydroquinone; L-Malic acid; NAD; NADH; NADP; NADPH; Oxalacetic acid; Oxoglutaric acid; Phosphate; Quinone; Succinic acid; Succinyl-CoA; Ubiquinol 8; Ubiquinol-8; Ubiquinone-8; Water; cis-Aconitic acid; ferroheme b

Reactions of these enzymes among the pathway's metabolites
1. Oxoglutaric acid + NAD + Coenzyme A => NADH + Carbon dioxide + Succinyl-CoA; enzyme: 2-oxoglutarate dehydrogenase E1 component (sucA), Dihydrolipoyl dehydrogenase (lpdA), Dihydrolipoyllysine-residue succinyltransferase component of 2-oxoglutarate dehydrogenase complex (sucB)
2. Succinyl-CoA + Adenosine diphosphate + Phosphate + ADP => Adenosine triphosphate + Coenzyme A + Succinic acid; enzyme: Succinyl-CoA ligase [ADP-forming] subunit alpha (sucD), Succinyl-CoA ligase [ADP-forming] subunit beta (sucC)
3. Succinic acid + Ubiquinone-8 => Fumaric acid + Ubiquinol 8 + Ubiquinol-8; enzyme: Succinate dehydrogenase cytochrome b556 subunit (sdhC), Succinate dehydrogenase flavoprotein subunit (sdhA), Succinate dehydrogenase hydrophobic membrane anchor subunit (sdhD), Succinate dehydrogenase iron-sulfur subunit (sdhB)
4. Fumaric acid + Water => L-Malic acid; enzyme: Fumarate hydratase class I, aerobic (fumA), Fumarate hydratase class I, anaerobic (fumB), Fumarate hydratase class II (fumC)
5. L-Malic acid => Fumaric acid + Water (PMID 22102590); enzyme: Fumarate hydratase class I, aerobic (fumA)
6. L-Malic acid + NAD => Oxalacetic acid + NADH (PMID 22102590); enzyme: Malate dehydrogenase (mdh)
7. Oxalacetic acid + Water + Acetyl-CoA => Citric acid + Coenzyme A + Hydrogen Ion; enzyme: Citrate synthase (gltA)
8. Citric acid <=> cis-Aconitic acid + Water (R01325; PMID 21988831); enzyme: Aconitate hydratase 1 (acnA), Aconitate hydratase 2 (acnB)
9. Water + cis-Aconitic acid <=> Citric acid; enzyme: Aconitate hydratase 1 (acnA), Aconitate hydratase 2 (acnB)
10. cis-Aconitic acid + Water => D-threo-Isocitric acid; enzyme: Aconitate hydratase 1 (acnA), Aconitate hydratase 2 (acnB)
11. D-threo-Isocitric acid + NADP => Carbon dioxide + NADPH + Oxoglutaric acid; enzyme: Isocitrate dehydrogenase [NADP] (icd)
12. L-Malic acid + Quinone => Oxalacetic acid + Hydroquinone; enzyme: Malate:quinone oxidoreductase (mqo)
13. Succinic acid + Ubiquinone-8 => Fumaric acid + Ubiquinol-8; enzyme: Succinate dehydrogenase cytochrome b556 subunit (sdhC), Succinate dehydrogenase flavoprotein subunit (sdhA), Succinate dehydrogenase hydrophobic membrane anchor subunit (sdhD), Succinate dehydrogenase iron-sulfur subunit (sdhB)
14. Succinyl-CoA + Adenosine diphosphate + Phosphate => Adenosine triphosphate + Coenzyme A + Succinic acid; enzyme: Succinyl-CoA ligase [ADP-forming] subunit alpha (sucD), Succinyl-CoA ligase [ADP-forming] subunit beta (sucC)